MNXR180295: TR_met854_c_m

Reaction: (2E)-glutaconyl-CoA [side 1] = (2E)-glutaconyl-CoA [side 2]
Mass and charge balanced. Transport between compartments.
Compounds:
- (2E)-glutaconyl-CoA (MNXM725881; chebi:57353), C26H35N7O19P3S, charge -5, SMILES CC(C)(COP(=O)([O-])OP(=O)([O-])OC[C@H]1O[C@@H](N2C=NC3=C2N=CN=C3N)[C@H](O)[C@@H]1OP(=O)([O-])[O-])[C@@H](O)C(=O)NCCC(=O)NCCSC(=O)/C=C/CC(=O)[O-]

The same reaction in each source database:
- ModelSEED rxn33326 (TR_met854_c_m): Glutaconyl-1-CoA [inside] = Glutaconyl-1-CoA [outside]
